sp9 (ZFIN:ZDB-GENE-040426-2313)
GO-CAM causal activity model. Organism: Danio rerio.

Annotated activities:
- sp9 acts causally upstream of or within embryonic pectoral fin morphogenesis [PMID 15358670]
- sp9 acts causally upstream of or within positive regulation of fibroblast growth factor receptor signaling pathway [PMID 15358670]